L-serine biosynthesis in Ruthia magnifica subsp. Calyptogena magnifica

Class: Amino-acid biosynthesis

Sub-pathway: L-serine from 3-phospho-D-glycerate
Step 2 of 3: Phosphoserine aminotransferase, gene serC (Rmag_0628), UniProt A1AWS0, EC 2.6.1.52
  O-phospho-L-serine + 2-oxoglutarate = 3-phosphooxypyruvate + L-glutamate [RHEA:14329]
  4-(phosphooxy)-L-threonine + 2-oxoglutarate = (R)-3-hydroxy-2-oxo-4-phosphooxybutanoate + L-glutamate [RHEA:16573]
  Cofactors: pyridoxal 5'-phosphate
  Location: Cytoplasm
  Function: Catalyzes the reversible conversion of 3-phosphohydroxypyruvate to phosphoserine and of 3-hydroxy-2-oxo-4-phosphonooxybutanoate to phosphohydroxythreonine.
  Evidence for the pathway: by sequence model
